Apba1 (amyloid beta precursor protein binding family A member 1)
Mus musculus, PhosphoSitePlus regulatory sites

Protein type: Adaptor/scaffold
UniProt: B2RUJ5

Modified sites with a known effect (1):
- Y202 phosphorylation: GGLQEHVyEEIGDAP | function: intracellular localization | note: neuronal trafficking of amyloid precursor protein (APP) | PMID 26865271
